Biotin biosynthesis in Campylobacter jejuni (strain RM1221)

Class: Cofactor biosynthesis

Sub-pathway: biotin from 7,8-diaminononanoate
Step 1 of 2: ATP-dependent dethiobiotin synthetase BioD, gene bioD (CJE0353), UniProt Q5HWG3, EC 6.3.3.3
  (7R,8S)-7,8-diammoniononanoate + CO2 + ATP = (4R,5S)-dethiobiotin + ADP + phosphate + 3 H(+) [RHEA:15805]
  Cofactors: Mg(2+)
  Location: Cytoplasm
  Function: Catalyzes a mechanistically unusual reaction, the ATP-dependent insertion of CO2 between the N7 and N8 nitrogen atoms of 7,8-diaminopelargonic acid (DAPA, also called 7,8-diammoniononanoate) to form a ureido ring.
  Evidence for the pathway: by sequence model
Step 2 of 2: Biotin synthase, gene bioB (CJE1853), UniProt Q5HSB2, EC 2.8.1.6
  (4R,5S)-dethiobiotin + (sulfur carrier)-SH + 2 reduced [2Fe-2S]-[ferredoxin] + 2 S-adenosyl-L-methionine = (sulfur carrier)-H + biotin + 2 5'-deoxyadenosine + 2 L-methionine + 2 oxidized [2Fe-2S]-[ferredoxin] [RHEA:22060]
  Cofactors: [4Fe-4S] cluster, [2Fe-2S] cluster
  Evidence for the pathway: by sequence model
